MNXR131928: reaction in the MetaNetX namespace

Reaction: 4-aminohippurate (MNXM66188) [side 1] = 4-aminohippurate (MNXM66188) [side 2]
Mass and charge balanced. Transport between compartments.
Compounds:
- 4-aminohippurate (MNXM66188; chebi:64703), C9H9N2O3, charge -1, SMILES NC1=CC=C(C(=O)NCC(=O)[O-])C=C1

The same reaction in each source database:
- SABIO-RK 13302: p-Aminohippurate [inside] <=> p-Aminohippurate [outside]
